Pathway figure: Updated Mechanisms of GCN5—The Monkey King of the Plant Kingdom in Plant Development and Resistance to Abiotic Stresses
Paper: Updated Mechanisms of GCN5—The Monkey King of the Plant Kingdom in Plant Development and Resistance to Abiotic Stresses. Lei Gan, et al. Cells. 2021 May;10(5):979. PMC8146787, F2
Candidate Homo sapiens genes, from OCR of the figure and alias matching: EBF2, KAT2A, FAS, FASN, ACSL1, ACSL6, PLPP3, TMED7, LINC01194

Caption: The mechanisms of GCN5 in plant hormone biosynthesis and secondary metabolic pathways. (A) When ethylene is absent, GCN5 and CLV1 are involved in ethylene signaling through regulating some key genes transcription (e.g., ERS1, ERF1, EBF2, CTR1) by histone acetylation, which is dependent on the EIN3 factor; meanwhile, GCN5 and CLV1 also mediate IAA3 and auxin signaling synergistically, proposing the crosslink between ethylene and auxin. But GCN5 and CLV1 show antagonistic actions on the histone acetylation of H3K9/14, which results in the up-regulation of ERS1, ERF1, EBF2, CTR1 in the clv1-1 gcn5-1 double mutant. Moreover, EIN3 can directly bind the promoters of ERF1 and EBF2 to control their transcription too (black curved arrow). (B) GCN5 regulates downstream targets MYC2, DND2, and WRKY33 expression through histone acetylation, which inhibits the SA synthesis and accumulation; on the other hand, GCN5 mediates SA synthesis through an unidentified pathway independent of NahG and ICS1 to participate in SA-mediated plant immunity. (C) GCN5 can mediate the histone acetylation level of GTL1 to affect its transcription and the associated cellulose synthesis. (D) In fatty acid synthesis, GCN5 can directly regulate histone acetylation of FAD3 and others (e.g., LACS2, LPP3) to mediate their transcription expression, and involve the different steps of fatty acid synthesis and accumulation. DAG, diacyl glycerol; TAG, triglyceride. GCN5 is indicated in the pink oval. The black arrows indicate active regulation, and the red bars indicate inhibition. The straight line represents the direct action, and the dashed line represents the indirect action. The histone acetylation modifications are represented with a graphic histone binding with the acetyl group (a red circle).
